Automatic matches of the figure's words to Homo sapiens gene names (unchecked): FAS, FADD, BID, TRADD, MCL1, BAD, BAX

Caption: Schematic representation of the three signaling pathways of apoptosis: The death receptor pathway through ligation of TNFR or Fas (extrinsic signaling), the mitochondrial pathway through Bcl-2 family members (intrinsic signaling), and the ER stress pathway. The two-pathway model of Fas/FasL signaling (Type I and Type II) is also illustrated. Bcl- 2 (B-cell CLL/lymphoma 2), Mcl-1 (myeloid cell leukemia sequence 1), A1 (B-cell leukemia/lymphoma 2 related protein A1), Bad (Bcl-2/Bcl-XL-associated death promotor), Bax (Bcl-2-associated X protein), Bim (Bcl-2 interacting mediator of cell death), Bid (BH3 interacting domain death agonist), ΔΨm (mitochondrial membrane potential); Apaf-1 (apoptosis-activating factor-1), FADD (Fas-associated death domain), TRADD (TNFR1-associated death domain), TRAF (TNFR associated factor), IAP (inhibitor of apoptosis proteins), FLIP (FADD-like interleukin-1-converting enzyme (FLICE)-inhibitory protein), ICAD, CAD ((inhibitor of) caspase-activated DNase)
Paper: Role of Programmed Cell Death in the Immunopathogenesis of Sepsis. Mario Perl, et al. Drug Discov Today Dis Mech. ;4(4):223-230. PMC2597859, F1
Pathway figure: Role of Programmed Cell Death in the Immunopathogenesis of Sepsis
